Organism: Homo sapiens
Source: PhosphoSitePlus regulatory sites

Modified sites with a known effect (3):
- S9 phosphorylation: ADFDDRVsDEEKVRI | function: molecular association, regulation; phosphorylation | process: cytoskeletal reorganization | protein binding: PLEKHO1 (induced) | PMID 15831458
- S106 phosphorylation: DHLRKEAsDPQPEEA | domain F-actin_cap_A | process: cell motility, induced; cell adhesion, induced; cytoskeletal reorganization | PMID 32771000
- S126 phosphorylation: SWRESCDsALRAYVK | domain F-actin_cap_A | process: cell motility, induced; cell adhesion, induced; cytoskeletal reorganization | PMID 32771000

Protein: CAPZA1 (capping actin protein of muscle Z-line subunit alpha 1)
Protein type: Actin-binding; Motility/polarity/chemotaxis
UniProt: P52907
